# iodide
Type: small molecule
Organism: Homo sapiens
Identifier: CHEBI:16382

Curated causal relations that act on it:
1. SLC5A5 (Sodium/iodide cotransporter) up-regulates the activity of iodide (small molecule) by chemical activation.
  Evidence (PMID 14623893; Homo sapiens): Iodide is an essential element in thyroid physiology as a critical component of thyroxine and triiodothyronine molecules and a key regulator of thyroid gland function. The first step in iodide metabolism is represented by thyroid trapping, which is achieved by an active, energy-dependent transport process across the basolateral plasma membrane of the thyrocytes. The protein responsible for this process, the sodium/iodide symporter (NIS),1 is an intrinsic plasma membrane protein that mediates active transport of I- in the thyroid, lactating mammary gland, stomach, and salivary glands
2. DIO (protein family: DIO1, DIO3, DIO2) up-regulates the quantity of iodide (small molecule) by chemical modification.
  Evidence (PMID 34674502; Homo sapiens): Thyroid hormone (TH) deiodinases play a pivotal role in the functional diversification of TH signaling. They are involved in development, growth, and metabolic processes, and act in a cell-specific manner in the fine regulation of TH homeostasis. TH deiodinases catalyze activation and inactivation of THs through the removal of one iodine atom in the outer or inner ring of the TH molecule.
3. DIO1 (Type I iodothyronine deiodinase) up-regulates the quantity of iodide (small molecule) by chemical modification.
  Evidence (PMID 34674502; Homo sapiens): Three different deiodinases have been described: iodothyronine deiodinase 1 (DIO1), DIO2, and DIO3. Deiodination is the first step in the activation/inactivation process of THs and involves the removal of removes one iodine atom from the outer tyrosyl ring of T4 to produce T3.
4. DIO2 (Type II iodothyronine deiodinase) up-regulates the quantity of iodide (small molecule) by chemical modification.
  Evidence (PMID 34674502; Homo sapiens): Three different deiodinases have been described: iodothyronine deiodinase 1 (DIO1), DIO2, and DIO3. Deiodination is the first step in the activation/inactivation process of THs and involves the removal of removes one iodine atom from the outer tyrosyl ring of T4 to produce T3.
5. DIO3 (Thyroxine 5-deiodinase) up-regulates the quantity of iodide (small molecule) by chemical modification.
  Evidence (PMID 34674502; Homo sapiens): Three different deiodinases have been described: iodothyronine deiodinase 1 (DIO1), DIO2, and DIO3. Deiodination is the first step in the activation/inactivation process of THs and involves the removal of removes one iodine atom from the outer tyrosyl ring of T4 to produce T3.
6. IYD (Iodotyrosine deiodinase 1) up-regulates the quantity of iodide (small molecule) by chemical modification.
  Evidence (PMID 28153798; Homo sapiens): MIT and DIT, which are deiodinated by iodotyrosine dehalogenase (DEHAL1) that seems to be present in the apical plasma membrane. MIT and DIT are liberated, and the deiodination of these molecules by DEHAL1 is important for providing a sustained source of intrathyroidal iodide.
7. 3,5-diiodo-L-tyrosine (small molecule) up-regulates the quantity of iodide (small molecule) as its precursor.
  Evidence (PMID 28153798; Homo sapiens): MIT and DIT, which are deiodinated by iodotyrosine dehalogenase (DEHAL1) that seems to be present in the apical plasma membrane. MIT and DIT are liberated, and the deiodination of these molecules by DEHAL1 is important for providing a sustained source of intrathyroidal iodide.
8. 3-iodo-L-tyrosine (small molecule) up-regulates the quantity of iodide (small molecule) as its precursor.
  Evidence (PMID 28153798; Homo sapiens): MIT and DIT, which are deiodinated by iodotyrosine dehalogenase (DEHAL1) that seems to be present in the apical plasma membrane. MIT and DIT are liberated, and the deiodination of these molecules by DEHAL1 is important for providing a sustained source of intrathyroidal iodide.
9. L-thyroxine (small molecule) up-regulates the quantity of iodide (small molecule) as its precursor.
  Evidence (PMID 8755651; Homo sapiens): Type II iodothyronine deiodinase (DII), which catalyzes deiodination of thyroxine (T4) exclusively on the outer ring (5'-position) to yield T3
  Evidence (PMID 12746313; Homo sapiens): Human type III iodothyronine deiodinase (D3) catalyzes the conversion of T(4) to rT(3) and of T(3) to 3, 3'-diiodothyronine (T2) by inner-ring deiodination. Like types I and II iodothyronine deiodinases, D3 protein contains selenocysteine (SeC) in the highly conserved core catalytic center at amino acid position 144.
  Evidence (PMID 34674502; Homo sapiens): Thyroid hormone (TH) deiodinases play a pivotal role in the functional diversification of TH signaling. They are involved in development, growth, and metabolic processes, and act in a cell-specific manner in the fine regulation of TH homeostasis. TH deiodinases catalyze activation and inactivation of THs through the removal of one iodine atom in the outer or inner ring of the TH molecule.
10. SLC5A5 (Sodium/iodide cotransporter) up-regulates the quantity of iodide (small molecule) by relocalization.
  Evidence (PMID 28192058; Rattus norvegicus): Active iodide (I-) transport in both the thyroid and some extrathyroidal tissues is mediated by the Na+/I- symporter (NIS). In the thyroid, NIS-mediated I- uptake plays a pivotal role in thyroid hormone (TH) biosynthesis.